Curated chemical-gene interactions, Comparative Toxicogenomics Database (part 4 of 4)
Organism: Rattus norvegicus

- the compound results in increased micronucleus organization, in Bone Marrow (PMID 23702825)
- the compound results in increased micturition, in Urinary Bladder (PMID 32615180)
- O-1602 compound inhibits the reaction [the compound results in increased micturition], in Urinary Bladder (PMID 32615180)
- the compound results in decreased NADH dehydrogenase (ubiquinone) activity, in Kidney, Mitochondria (PMID 36198566)
- herbacetin inhibits the reaction [the compound results in decreased NADH dehydrogenase (ubiquinone) activity], in Kidney, Mitochondria (PMID 36198566)
- the compound results in increased necrotic cell death, in Myocardium (PMID 35762198)
- Simvastatin inhibits the reaction [the compound results in increased necrotic cell death], in Myocardium (PMID 35762198)
- the compound results in increased negative regulation of androgen biosynthetic process, in Testis (PMID 32197949)
- [the compound results in increased negative regulation of androgen biosynthetic process] which results in decreased steroid dehydrogenase activity, acting on the CH-OH group of donors, NAD or NADP as acceptor, in Testis (PMID 32197949)
- sacubitril and valsartan sodium hydrate drug combination inhibits the reaction [the compound results in increased negative regulation of androgen biosynthetic process], in Testis (PMID 32197949)
- sacubitril and valsartan sodium hydrate drug combination inhibits the reaction [[the compound results in increased negative regulation of androgen biosynthetic process] which results in decreased steroid dehydrogenase activity, acting on the CH-OH group of donors, NAD or NADP as acceptor], in Testis (PMID 32197949)
- Valsartan inhibits the reaction [the compound results in increased negative regulation of androgen biosynthetic process], in Testis (PMID 32197949)
- Valsartan inhibits the reaction [[the compound results in increased negative regulation of androgen biosynthetic process] which results in decreased steroid dehydrogenase activity, acting on the CH-OH group of donors, NAD or NADP as acceptor], in Testis (PMID 32197949)
- the compound results in increased negative regulation of flagellated sperm motility, in Spermatozoa (PMID 32197949)
- sacubitril and valsartan sodium hydrate drug combination inhibits the reaction [the compound results in increased negative regulation of flagellated sperm motility], in Spermatozoa (PMID 32197949)
- Valsartan inhibits the reaction [the compound results in increased negative regulation of flagellated sperm motility], in Spermatozoa (PMID 32197949)
- the compound results in increased negative regulation of glutathione biosynthetic process, in Testis (PMID 38211767)
- the compound results in increased negative regulation of glycolytic process, in Testis (PMID 32197949)
- sacubitril and valsartan sodium hydrate drug combination inhibits the reaction [the compound results in increased negative regulation of glycolytic process], in Testis (PMID 32197949)
- Valsartan inhibits the reaction [the compound results in increased negative regulation of glycolytic process], in Testis (PMID 32197949)
- the compound results in increased negative regulation of organ growth, in Testis (PMID 32197949)
- sacubitril and valsartan sodium hydrate drug combination inhibits the reaction [the compound results in increased negative regulation of organ growth], in Testis (PMID 32197949)
- Valsartan inhibits the reaction [the compound results in increased negative regulation of organ growth], in Testis (PMID 32197949)
- [the compound results in increased negative regulation of serotonin biosynthetic process] which results in decreased abundance of Serotonin, in Brain (PMID 37419146)
- Quercetin inhibits the reaction [[the compound results in increased negative regulation of serotonin biosynthetic process] which results in decreased abundance of Serotonin], in Brain (PMID 37419146)
- the compound results in increased negative regulation of testosterone secretion, in Serum (PMID 32197949)
- sacubitril and valsartan sodium hydrate drug combination inhibits the reaction [the compound results in increased negative regulation of testosterone secretion], in Serum (PMID 32197949)
- Valsartan inhibits the reaction [the compound results in increased negative regulation of testosterone secretion], in Serum (PMID 32197949)
- the compound affects nitric oxide metabolic process, in Liver (PMID 33992719, 34748891)
- the compound affects nitric oxide metabolic process, in Kidney (PMID 34748891)
- the compound affects nitric oxide metabolic process, in Ovary (PMID 32456565)
- [the compound affects nitric oxide metabolic process] which results in increased abundance of Nitric Oxide, in Liver (PMID 33992719, 34748891)
- [the compound affects nitric oxide metabolic process] which results in increased abundance of Nitric Oxide, in Kidney (PMID 34748891)
- [the compound affects nitric oxide metabolic process] which results in increased abundance of Nitrogen Oxides, in Ovary (PMID 32456565)
- Quercetin inhibits the reaction [[the compound affects nitric oxide metabolic process] which results in increased abundance of Nitric Oxide], in Kidney (PMID 34748891)
- Quercetin inhibits the reaction [[the compound affects nitric oxide metabolic process] which results in increased abundance of Nitric Oxide], in Liver (PMID 34748891)
- the compound results in decreased ovarian follicle development, in Ovarian Follicle (PMID 36154502)
- Melatonin inhibits the reaction [the compound results in decreased ovarian follicle development], in Ovarian Follicle (PMID 36154502)
- the compound results in decreased oxoglutarate dehydrogenase (succinyl-transferring) activity, in Kidney (PMID 36198566)
- herbacetin inhibits the reaction [the compound results in decreased oxoglutarate dehydrogenase (succinyl-transferring) activity], in Kidney (PMID 36198566)
- crocin inhibits the reaction [the compound results in increased positive regulation of alkaline phosphatase activity], in Liver (PMID 23488790)
- crocin inhibits the reaction [the compound results in increased positive regulation of alkaline phosphatase activity], in Spleen (PMID 23488790)
- the compound results in increased positive regulation of alkaline phosphatase activity, in Liver (PMID 23488790)
- the compound results in increased positive regulation of alkaline phosphatase activity, in Spleen (PMID 23488790)
- Silymarin inhibits the reaction [the compound results in increased positive regulation of alkaline phosphatase activity], in Liver (PMID 23488790)
- Silymarin inhibits the reaction [the compound results in increased positive regulation of alkaline phosphatase activity], in Spleen (PMID 23488790)
- the compound results in increased positive regulation of apoptotic DNA fragmentation, in Testis (PMID 25446862)
- Plant Extracts inhibits the reaction [the compound results in increased positive regulation of apoptotic DNA fragmentation], in Testis (PMID 25446862)
- chrysin inhibits the reaction [the compound results in increased positive regulation of apoptotic process], in Urinary Bladder (PMID 37263553)
- the compound results in increased positive regulation of apoptotic process, in Urinary Bladder (PMID 37263553)
- the compound results in increased positive regulation of apoptotic process, in Brain (PMID 37419146)
- Quercetin inhibits the reaction [the compound results in increased positive regulation of apoptotic process], in Brain (PMID 37419146)
- the compound results in increased positive regulation of cell death, in Spermatozoa (PMID 32197949)
- sacubitril and valsartan sodium hydrate drug combination inhibits the reaction [the compound results in increased positive regulation of cell death], in Spermatozoa (PMID 32197949)
- Valsartan inhibits the reaction [the compound results in increased positive regulation of cell death], in Spermatozoa (PMID 32197949)
- the compound results in increased positive regulation of cytosolic calcium ion concentration, in Testis (PMID 32197949)
- sacubitril and valsartan sodium hydrate drug combination inhibits the reaction [the compound results in increased positive regulation of cytosolic calcium ion concentration], in Testis (PMID 32197949)
- Valsartan inhibits the reaction [the compound results in increased positive regulation of cytosolic calcium ion concentration], in Testis (PMID 32197949)
- the compound results in decreased positive regulation of glutathione peroxidase activity, in Testis (PMID 25446862)
- Plant Extracts inhibits the reaction [the compound results in decreased positive regulation of glutathione peroxidase activity], in Testis (PMID 25446862)
- the compound results in increased positive regulation of inflammatory response, in Brain (PMID 37419146)
- Quercetin inhibits the reaction [the compound results in increased positive regulation of inflammatory response], in Brain (PMID 37419146)
- the compound results in increased positive regulation of leukocyte chemotaxis, in Urinary Bladder (PMID 23666265)
- chrysin inhibits the reaction [the compound results in increased positive regulation of lipid catabolic process], in Urinary Bladder (PMID 37263553)
- the compound results in increased positive regulation of lipid catabolic process, in Urinary Bladder (PMID 37263553)
- the compound results in increased positive regulation of lipid catabolic process, in Testis (PMID 38211767)
- Berberine inhibits the reaction [the compound results in increased positive regulation of necrotic cell death], in Urinary Bladder, Epithelium (PMID 37955270)
- Curcumin inhibits the reaction [the compound results in increased positive regulation of necrotic cell death], in Urinary Bladder, Epithelium (PMID 37955270)
- Anthocyanins inhibits the reaction [the compound results in increased positive regulation of neutrophil extravasation], in Lung (PMID 25451569)
- the compound results in increased positive regulation of neutrophil extravasation, in Lung (PMID 25451569)
- Plant Extracts inhibits the reaction [the compound results in increased positive regulation of neutrophil extravasation], in Lung (PMID 25451569)
- the compound results in increased positive regulation of nitric oxide biosynthetic process, in Testis (PMID 38211767)
- [the compound results in increased positive regulation of nitric oxide biosynthetic process] which results in increased abundance of Nitric Oxide, in Brain (PMID 37419146)
- Quercetin inhibits the reaction [[the compound results in increased positive regulation of nitric oxide biosynthetic process] which results in increased abundance of Nitric Oxide], in Brain (PMID 37419146)
- the compound results in increased positive regulation of oxidative stress-induced neuron death, in Brain (PMID 37419146)
- Quercetin inhibits the reaction [the compound results in increased positive regulation of oxidative stress-induced neuron death], in Brain (PMID 37419146)
- crocin inhibits the reaction [the compound results in increased positive regulation of protein oxidation], in Liver (PMID 23488790)
- crocin inhibits the reaction [the compound results in increased positive regulation of protein oxidation], in Kidney (PMID 23488790)
- crocin inhibits the reaction [the compound results in increased positive regulation of protein oxidation], in Spleen (PMID 23488790)
- the compound results in increased positive regulation of protein oxidation, in Liver (PMID 23488790)
- the compound results in increased positive regulation of protein oxidation, in Kidney (PMID 23488790)
- the compound results in increased positive regulation of protein oxidation, in Spleen (PMID 23488790)
- Silymarin inhibits the reaction [the compound results in increased positive regulation of protein oxidation], in Liver (PMID 23488790)
- Silymarin inhibits the reaction [the compound results in increased positive regulation of protein oxidation], in Kidney (PMID 23488790)
- Silymarin inhibits the reaction [the compound results in increased positive regulation of protein oxidation], in Spleen (PMID 23488790)
- the compound results in increased positive regulation of reactive oxygen species biosynthetic process, in Testis (PMID 32197949)
- the compound results in increased positive regulation of reactive oxygen species biosynthetic process, in Brain (PMID 37419146)
- Quercetin inhibits the reaction [the compound results in increased positive regulation of reactive oxygen species biosynthetic process], in Brain (PMID 37419146)
- sacubitril and valsartan sodium hydrate drug combination inhibits the reaction [the compound results in increased positive regulation of reactive oxygen species biosynthetic process], in Testis (PMID 32197949)
- Valsartan inhibits the reaction [the compound results in increased positive regulation of reactive oxygen species biosynthetic process], in Testis (PMID 32197949)
- Anthocyanins inhibits the reaction [the compound results in increased positive regulation of superoxide dismutase activity], in Lung (PMID 25451569)
- the compound results in decreased positive regulation of superoxide dismutase activity, in Lung (PMID 25451569)
- Plant Extracts inhibits the reaction [the compound results in increased positive regulation of superoxide dismutase activity], in Lung (PMID 25451569)
- the compound results in decreased positive regulation of testosterone secretion, in Testis (PMID 25446862)
- Plant Extracts inhibits the reaction [the compound results in decreased positive regulation of testosterone secretion], in Testis (PMID 25446862)
- the compound affects progesterone metabolic process, in Serum (PMID 36154502)
- [the compound affects progesterone metabolic process] which results in decreased abundance of Progesterone, in Serum (PMID 36154502)
- Melatonin inhibits the reaction [[the compound affects progesterone metabolic process] which results in decreased abundance of Progesterone], in Serum (PMID 36154502)
- the compound results in decreased protein-glutamine gamma-glutamyltransferase activity, in Liver (PMID 33992719)
- the compound results in increased protein-glutamine gamma-glutamyltransferase activity, in Serum (PMID 33992719)
- naringin inhibits the reaction [the compound results in decreased protein-glutamine gamma-glutamyltransferase activity], in Liver (PMID 33992719)
- naringin inhibits the reaction [the compound results in increased protein-glutamine gamma-glutamyltransferase activity], in Serum (PMID 33992719)
- the compound results in increased protein oxidation, in Testis (PMID 32197949)
- [the compound results in increased protein oxidation] which results in increased abundance of 3-nitrotyrosine, in Testis (PMID 32197949)
- sacubitril and valsartan sodium hydrate drug combination inhibits the reaction [the compound results in increased protein oxidation], in Testis (PMID 32197949)
- sacubitril and valsartan sodium hydrate drug combination inhibits the reaction [[the compound results in increased protein oxidation] which results in increased abundance of 3-nitrotyrosine], in Testis (PMID 32197949)
- Valsartan inhibits the reaction [the compound results in increased protein oxidation], in Testis (PMID 32197949)
- Valsartan inhibits the reaction [[the compound results in increased protein oxidation] which results in increased abundance of 3-nitrotyrosine], in Testis (PMID 32197949)
- the compound affects reactive nitrogen species metabolic process, in Urinary Bladder, Urothelium (PMID 32615180)
- [the compound affects reactive nitrogen species metabolic process] which results in increased abundance of 3-nitrotyrosine, in Urinary Bladder, Urothelium (PMID 32615180)
- O-1602 compound inhibits the reaction [[the compound affects reactive nitrogen species metabolic process] which results in increased abundance of 3-nitrotyrosine], in Urinary Bladder, Urothelium (PMID 32615180)
- crocin inhibits the reaction [[the compound affects reactive oxygen species metabolic process] which results in increased abundance of Reactive Oxygen Species], in Serum (PMID 23488790)
- crocin inhibits the reaction [[the compound affects reactive oxygen species metabolic process] which results in increased abundance of Reactive Oxygen Species], in Liver (PMID 23488790)
- crocin inhibits the reaction [[the compound affects reactive oxygen species metabolic process] which results in increased abundance of Reactive Oxygen Species], in Kidney (PMID 23488790)
- crocin inhibits the reaction [[the compound affects reactive oxygen species metabolic process] which results in increased abundance of Reactive Oxygen Species], in Spleen (PMID 23488790)
- [the compound affects reactive oxygen species metabolic process] which results in increased abundance of Reactive Oxygen Species, in Serum (PMID 23488790)
- [the compound affects reactive oxygen species metabolic process] which results in increased abundance of Reactive Oxygen Species, in Liver (PMID 23488790)
- [the compound affects reactive oxygen species metabolic process] which results in increased abundance of Reactive Oxygen Species, in Kidney (PMID 23488790)
- [the compound affects reactive oxygen species metabolic process] which results in increased abundance of Reactive Oxygen Species, in Spleen (PMID 23488790)
- the compound results in increased reactive oxygen species metabolic process, in Kidney (PMID 36198566)
- [the compound results in increased reactive oxygen species metabolic process] which results in increased abundance of Reactive Oxygen Species, in Kidney (PMID 36198566)
- herbacetin inhibits the reaction [[the compound results in increased reactive oxygen species metabolic process] which results in increased abundance of Reactive Oxygen Species], in Kidney (PMID 36198566)
- Silymarin inhibits the reaction [[the compound affects reactive oxygen species metabolic process] which results in increased abundance of Reactive Oxygen Species], in Serum (PMID 23488790)
- Silymarin inhibits the reaction [[the compound affects reactive oxygen species metabolic process] which results in increased abundance of Reactive Oxygen Species], in Liver (PMID 23488790)
- Silymarin inhibits the reaction [[the compound affects reactive oxygen species metabolic process] which results in increased abundance of Reactive Oxygen Species], in Kidney (PMID 23488790)
- Silymarin inhibits the reaction [[the compound affects reactive oxygen species metabolic process] which results in increased abundance of Reactive Oxygen Species], in Spleen (PMID 23488790)
- the compound affects regulation of mitochondrial membrane potential, in Kidney, Mitochondria (PMID 36198566)
- herbacetin inhibits the reaction [the compound affects regulation of mitochondrial membrane potential], in Kidney, Mitochondria (PMID 36198566)
- the compound results in decreased regulation of organ growth, in Thymus Gland (PMID 10393266)
- allyl sulfide inhibits the reaction [the compound results in increased response to oxidative stress], in Kidney (PMID 31779506)
- the compound results in increased response to oxidative stress, in Urinary Bladder (PMID 20661687)
- the compound results in increased response to oxidative stress, in Kidney (PMID 31779506)
- the compound affects spermatid development, in Testis (PMID 27466211)
- the compound results in decreased spermatid development, in Testis (PMID 32197949)
- sacubitril and valsartan sodium hydrate drug combination inhibits the reaction [the compound results in decreased spermatid development], in Testis (PMID 32197949)
- Valsartan inhibits the reaction [the compound results in decreased spermatid development], in Testis (PMID 32197949)
- the compound affects spermatogenesis, in Germ Cells (PMID 8312451)
- the compound results in decreased succinate dehydrogenase activity, in Kidney (PMID 36198566)
- herbacetin inhibits the reaction [the compound results in decreased succinate dehydrogenase activity], in Kidney (PMID 36198566)
- the compound results in decreased succinate dehydrogenase (ubiquinone) activity, in Kidney, Mitochondria (PMID 36198566)
- herbacetin inhibits the reaction [the compound results in decreased succinate dehydrogenase (ubiquinone) activity], in Kidney, Mitochondria (PMID 36198566)
- Cilostazol inhibits the reaction [the compound results in decreased superoxide dismutase activity], in Ovary (PMID 32456565)
- the compound results in decreased superoxide dismutase activity, in Liver (PMID 34748891)
- the compound results in decreased superoxide dismutase activity, in Kidney (PMID 34748891, 36198566)
- the compound results in decreased superoxide dismutase activity, in Heart (PMID 35762198)
- the compound results in decreased superoxide dismutase activity, in Ovary (PMID 32456565)
- the compound results in decreased superoxide dismutase activity, in Hepatic Stellate Cells, Cell Line, Transformed (PMID 38740238)
- herbacetin inhibits the reaction [the compound results in decreased superoxide dismutase activity], in Kidney (PMID 36198566)
- Nitroarginine inhibits the reaction [Simvastatin inhibits the reaction [the compound results in decreased superoxide dismutase activity]], in Heart (PMID 35762198)
- Quercetin inhibits the reaction [the compound results in decreased superoxide dismutase activity], in Kidney (PMID 34748891)
- Quercetin inhibits the reaction [the compound results in decreased superoxide dismutase activity], in Liver (PMID 34748891)
- Simvastatin inhibits the reaction [the compound results in decreased superoxide dismutase activity], in Heart (PMID 35762198)
- the compound affects thyroid hormone metabolic process, in Serum (PMID 34748891)
- [the compound affects thyroid hormone metabolic process] which results in decreased abundance of Thyroxine, in Serum (PMID 34748891)
- [the compound affects thyroid hormone metabolic process] which results in decreased abundance of Triiodothyronine, in Serum (PMID 34748891)
- Quercetin inhibits the reaction [[the compound affects thyroid hormone metabolic process] which results in decreased abundance of Thyroxine], in Serum (PMID 34748891)
- Quercetin inhibits the reaction [[the compound affects thyroid hormone metabolic process] which results in decreased abundance of Triiodothyronine], in Serum (PMID 34748891)
- the compound results in increased tryptophan 2,3-dioxygenase activity, in Kidney (PMID 34748891)
- the compound results in increased tryptophan 2,3-dioxygenase activity, in Liver (PMID 34748891)
- Quercetin inhibits the reaction [the compound results in increased tryptophan 2,3-dioxygenase activity], in Kidney (PMID 34748891)
- Quercetin inhibits the reaction [the compound results in increased tryptophan 2,3-dioxygenase activity], in Liver (PMID 34748891)
- the compound results in decreased ubiquinol-cytochrome-c reductase activity, in Kidney, Mitochondria (PMID 36198566)
- herbacetin inhibits the reaction [the compound results in decreased ubiquinol-cytochrome-c reductase activity], in Kidney, Mitochondria (PMID 36198566)
- the compound affects urea metabolic process, in Kidney (PMID 36198566)
- [the compound affects urea metabolic process] which results in increased abundance of Urea, in Kidney (PMID 36198566)
- herbacetin inhibits the reaction [[the compound affects urea metabolic process] which results in increased abundance of Urea], in Kidney (PMID 36198566)
- the compound results in increased zinc ion transport, in Spermatocytes (PMID 27281708)
- N,N,N',N'-tetrakis(2-pyridylmethyl)ethane-1,2-diamine inhibits the reaction [the compound results in increased zinc ion transport], in Spermatocytes (PMID 27281708)

Compound: Cyclophosphamide (MeSH D003520)
